DDX19B (DEAD (Asp-Glu-Ala-As) box polypeptide 19B)
Signalling relations curated in SPIKE. Organism: Homo sapiens.

- Member of: DEAD (family)
- Interacts with: ARF6 (Y2H) [PMID 17145710]; SKP1 (IP) [PMID 16169070]; RACK1 (IP) [PMID 16169070]; B3GALT4 (IP) [PMID 16169070]; RWDD2B (IP) [PMID 16169070]; SAP18 (Y2H) [PMID 17145710, 17353931]; KLHDC2 (Y2H) [PMID 17145710, 17353931]; DCK (IP) [PMID 16169070]; PRPSAP1 (IP) [PMID 16169070]; XPO7 (IP) [PMID 16169070]